GLRX (glutaredoxin (thioltransferase))
Signalling relations curated in SPIKE. Organism: Homo sapiens.

Upstream: H2O2 inhibits (-) the regulation of MAP3K5 by GLRX, acting on GLRX [Song 2002, PMID 12244106]
Downstream: GLRX activates (+) ACTA1 by s-glutathionylation. Arnon coment: In this system the direction of the reaction that GLRX promote is oposite to its regular deglutatoionylation role [Starke 2003, PMID 12556467]
Downstream: GLRX inhibits (-) GAPDH by s-glutathionylation. Arnon coment: by S-glutathionylation. In this event the GLRX that is usualy an Deglutathionylation enzyme is promoting the oposite direction of the reaction. [Starke 2003, PMID 12556467]
Downstream: GLRX activates (+) IRF3 by deglutathionylation [Prinarakis 2008, PMID 18309294]
Downstream: GLRX activates (+) IKK by deglutathionylation, acting on IKBKB [Reynaert 2006, PMID 16916935]
Downstream: GLRX inhibits (-) MAP3K5 by physical interaction [Song 2002, PMID 12244106]
Downstream: GLRX activates (+) NFYA [Lukosz 2009, PMID 19737086]